fgl1b (ZFIN:ZDB-GENE-130530-668)
GO-CAM causal activity model. Organism: Danio rerio.

Annotated activities:
- fgl1b acts causally upstream of or within liver development [mutant phenotype: PMID 26047702]